One subsystem of Casini2022 - Methanothermobacter marburgensis Marburg (BioModels MODEL2211290003), a genome-scale metabolic model of Methanothermobacter marburgensis str. Marburg: 1 reaction and 1 gene.

- Formaldehyde, Methanal, Oxomethane + 5,6,7,8-Tetrahydromethanopterin, tetrahydromethanopterin, THMPT <-> 5,10-Methylenetetrahydromethanopterin + water in the cytosol. Fae: H4MPT hydro-lyase (EC 4.2.1.147), encoded by ISG34_00285.

Subsystem: Formaldehyde degradation